TLE6 (Homo sapiens): relations recorded in Comparative Toxicogenomics Database

TLE6 is affected by BKM120 [PMID 36139627]; N(alpha)-methyl-L-tryptophan [PMID 31054353]; aflatoxin B1 [PMID 30157460]; benzo[a]pyrene [PMID 27901495]; cisplatin [PMID 27392435]; dioxygen [PMID 26516004]; ethylparaben [PMID 37690743]; phenobarbital [PMID 19084549]; pioglitazone [PMID 30031879]; silicon dioxide [PMID 25895662]; sodium arsenite [PMID 34032870, 37682722]; sotorasib [PMID 36139627]; trametinib [PMID 36139627]; triclosan [PMID 30510588]; valproic acid [PMID 29154799].